Organism: Homo sapiens

Regulation collected from pathway and interaction resources:
- AR (Androgen receptor) regulates transcription of [this gene product] [HTRIdb; PMID 20610535]

Intercellular roles and location: intracellular, transmembrane

Target: MGAT4C
Identifier: Q9UBM8
Protein name: Alpha-1,3-mannosyl-glycoprotein 4-beta-N-acetylglucosaminyltransferase C